MNXR166308: reaction in the MetaNetX namespace

Reaction: 2',3'-cGAMP + diphosphate = pppGp(2'-5')A
Mass and charge balanced.
Compounds:
- 2',3'-cGAMP (MNXM1100360; chebi:143093), C20H22N10O13P2, charge -2, SMILES NC1=NC2=C(N=CN2[C@@H]2O[C@@H]3COP(=O)([O-])O[C@H]4[C@@H](O)[C@H](N5C=NC6=C(N)N=CN=C65)O[C@@H]4COP(=O)([O-])O[C@@H]2[C@@H]3O)C(=O)N1
- diphosphate (MNXM11; chebi:33019), HO7P2, charge -3, SMILES [H]OP(=O)([O-])OP(=O)([O-])[O-]
- pppGp(2'-5')A (MNXM728636; chebi:78318), C20H23N10O20P4, charge -5, SMILES NC1=NC2=C(N=CN2[C@@H]2O[C@H](COP(=O)([O-])OP(=O)([O-])OP(=O)([O-])[O-])[C@@H](O)[C@H]2OP(=O)([O-])OC[C@H]2O[C@@H](N3C=NC4=C(N)N=CN=C43)[C@H](O)[C@@H]2O)C(=O)N1

The same reaction in each source database:
- Rhea 23924: pppGp(2'-5')A = 2',3'-cGAMP + diphosphate
